Relations of Homo sapiens MED9 in Comparative Toxicogenomics Database, through Pathway Commons

MED9 is affected by (-)-epigallocatechin 3-gallate [PMID 22079256]; Aflatoxin B2 alpha [PMID 30157460]; Arsenic [PMID 25304211]; FR900359 [PMID 37730182]; Resveratrol [PMID 23557933]; Zinc deficiency [PMID 18593933]; benzo[a]pyrene [PMID 30157460]; bisphenol A [PMID 25047013, 31601247]; copper(II) sulfate [PMID 19549813]; cyclosporin A [PMID 20106945]; cytarabine [PMID 19194470]; fulvestrant [PMID 31601247]; menadione [PMID 20044591]; methylmercury chloride [PMID 28001369]; potassium chromate [PMID 22079256]; valproic acid [PMID 37505509].